Organism: Staphylococcus aureus (strain MRSA252)

Sub-pathway: glycine from L-serine
Step 1 of 1: Serine hydroxymethyltransferase, gene glyA (SAR2201), UniProt Q6GEW2, EC 2.1.2.1
  (6R)-5,10-methylene-5,6,7,8-tetrahydrofolate + glycine + H2O = (6S)-5,6,7,8-tetrahydrofolate + L-serine [RHEA:15481]
  Cofactors: pyridoxal 5'-phosphate
  Location: Cytoplasm
  Function: Catalyzes the reversible interconversion of serine and glycine with tetrahydrofolate (THF) serving as the one-carbon carrier. This reaction serves as the major source of one-carbon groups required for the biosynthesis of purines, thymidylate, methionine, and other important biomolecules. Also exhibits THF-independent aldolase activity toward beta-hydroxyamino acids, producing glycine and aldehydes, via a retro-aldol mechanism.
  Evidence for the pathway: by sequence model

Pathway: glycine biosynthesis (amino-acid biosynthesis) in Staphylococcus aureus (strain MRSA252).
